XptC, Oxidoreductase (MITE MITE0000320; uniprot Q5AUN2, genpept CBF73676.1)

Organism: Aspergillus nidulans FGSC A4
Cluster: emodin, monodictyphenone, shamixanthone (MIBiG BGC0000101)
XptC-catalysed oxidation to give the aldehyde.

Reaction 1: oxidation. Oxidation reactions of primary alcohol to an aldehyde.
  CC(C)=CCOc1c(C)cc2oc3c(CC=C(C)C)ccc(O)c3c(=O)c2c1CO => CC(C)=CCOc1c(C)cc2oc3c(CC=C(C)C)ccc(O)c3c(=O)c2c1C=O (Oxidation reactions of primary alcohol to an aldehyde, the precursor for the cyclization to (cis) epishamixanthone.) [intermediate]
  reaction SMARTS: [#6:1]-[#6:2](=[#6:4]-[#6:5]-[#8:6]-[#6:7]1:[#6:28](-[#6:29]-[#8]):[#6:27]2:[#6:11](:[#8:12]:[#6:13]3:[#6:24](:[#6:25]:2=[#8:26]):[#6:22](-[#8:23]):[#6:21]:[#6:20]:[#6:14]:3-[#6:15]-[#6:16]=[#6:17](-[#6:19])-[#6:18]):[#6:10]:[#6:8]:1-[#6:9])-[#6:3]>>[#6:1]-[#6:2](=[#6:4]-[#6:5]-[#8:6]-[#6:7]1:[#6:28](-[#6:29]=[#8:6]):[#6:27]2:[#6:11](:[#8:12]:[#6:13]3:[#6:24](:[#6:25]:2=[#8:26]):[#6:22](-[#8:23]):[#6:21]:[#6:20]:[#6:14]:3-[#6:15]-[#6:16]=[#6:17](-[#6:19])-[#6:18]):[#6:10]:[#6:8]:1-[#6:9])-[#6:3]
  evidence: Knock-out studies; doi:10.1002/cbic.201200014

References: doi:10.1002/cbic.201200014